Level of organisation: Tissue
Organ: uterus
Component: object estradiol (CHEBI:23965), action increased
Component: process estradiol secretion (GO:0035938), object Glandular part of endometrium (FMA:86488), action increased
Upstream events: Inhibition of Sulfotransferase E1 (SULT1E1); Increased, circulating estrogen levels; Plasma estradiol, increased; 17β-Hydroxysteroid dehydrogenase 2, inhibition; Increased plasma estradiol to progesterone ratio (estrogen dominance/unopposed estrogen)
Downstream events: Activation, estrogen receptor alpha
Taxa (evidence): mammals
Life stages: Adult, Adult, reproductively mature, Old Age
Sex: Male, Female

Name: Estradiol availability, increased
Key event 2251, AOP-Wiki

Part of:
- SULT1E1 inhibition leading to uterine adenocarcinoma via increased estrogen availability at target organ level (AOP 504, as key event)
- Aromatase induction leading to estrogen receptor alpha activation via increased estradiol (AOP 561, as key event)
- 17β-Hydroxysteroid dehydrogenase 2, inhibition leading to activation, estrogen receptor alpha (AOP 565, as key event)
- Decreased, GnRH pulsatility/release leading to estradiol availability, increased via impaired ovulation (AOP 566, as key event)

How it works:
Currently, there is an existing key event in the AOP Wiki (event number 1973) entitled Increased, estrogens which has a role of KE in one AOP (under development) (number 440 - Hypothalamic estrogen receptors inhibition leading to ovarian cancer). Some sections of the KE description were adapted from that event.
In the current AOP, “increased E2 availability” is intended as the increased availability of E2 to its intended biological destination, that is the estrogenic signalling pathways in target tissues (estrogen-sensitive tissues).
Biological state
The three major forms of endogenous estrogens are estrone (E1), oestradiol (E2, or 17β-oestradiol), and estriol (E3). Estrogen metabolism is complex and multifactorial (Fig.6).
Figure 6. Schematic representation of estrogen metabolism. Dotted circles represent the enzyme system that would influence the bioavailability of oestradiol (Wikoff et al., 2016)
Although circulating estrogens exist in a dynamic equilibrium of metabolic interconversions, E2 is the principal intracellular human estrogen and is substantially more potent than its metabolites, E1 and E3 at the receptor level (NCI Thesaurus (NCIt) in PubChem, available at: https://ncit.nci.nih.gov/ncitbrowser/, version 22.11d).
Oestradiol (E2) is principally produced in the ovaries by follicular thecal and granulosa cells under the regulation of follicle-stimulating hormone (FSH) in the reproductive phase in women (Simpson 2003). Before puberty and after menopause E2 is mainly produced in extragonadal tissues, including kidney, breast, brain, liver and fat (Secky et al., 2013). In males it is mainly produced by the Leydig cells in the testis.
Vehiculated via the circulatory system to estrogen-sensitive tissues (female reproductive organs, breasts, hypothalamus and pituitary), E2 becomes available to specific estrogen receptors (subtypes alpha (ERα) and beta (ERβ), triggering the estrogenic signalling pathway: the receptor-ligand complex enters the nucleus of the target and promotes the gene expression necessary for the maintenance of fertility and secondary sexual characteristics in females and other effects, such as mild anabolic and metabolic properties, and increased blood coagulability. E2 also exerts potent agonism of G Protein-coupled estrogen receptor (GPER), which is recognized an important regulator of E2 rapid effects.
The three major forms of endogenous estrogens are estrone (E1), oestradiol (E2, or 17β-oestradiol), and estriol (E3). Although circulating estrogens exist in a dynamic equilibrium of metabolic interconversions, oestradiol is the principal intracellular human estrogen and is substantially more potent than its metabolites, estrone and estriol at the receptor level (NCI Thesaurus (NCIt) in PubChem).
In estrogen-responsive organs (uterus, breast, prostate), E2 availability to the estrogen signalling pathway is fine-tuned at cellular level; E2 activation/deactivation is controlled by a local machinery composed by enzymes analogous to those in gonadal tissue (Secky et al., 2013). This “intracrinological” pathway actively contributes to the modification of intracellular levels of E2, modulating its local effects and playing a major role in physiological and pathological conditions in premenopausal and menopausal women, in men and in animal models (Konings et al., 2018). Huhtinen et al., 2012 showed that E2 concentration in the human uterus (endometrium) is up to 10-fold higher in the proliferative phase compared with the secretory phase of the menstrual cycle, and this is accompanied by cyclic changes in intracrine enzyme levels, indicating that steroid exposure is locally cyclically regulated to support endometrial physiology.
An important reaction in the intracrine steroidogenesis is the interconversion of 17-keto and 17b-hydroxysteroids controlled by HSD17Bs. 17b-hydroxysteroids (testosterone and E2) have higher affinity for the receptors than the keto-steroids (A4 and E1). This balance determines the final androgenic/estrogenic activity at target tissue level (Konings et al., 2018). In addition, of relevance is the intracellular balance between unconjugated (free, active) and the sulfo-conjugated (inactive) E2. This is controlled by the “sulfatase pathway”, which is based on the interplay between SULT1E1 and STS and contributes to the modulation of E2 effects and protection versus its excess in target tissues (Cui et al., 2013; Cornel, 2018).
Biological compartment
Gonadal E2 is produced under the control of the hypothalamus-pituitary-ovary (HPO) axis and mainly released into the bloodstream to reach target tissues. In the female reproductive years E2 levels are physiologically subject to cyclic variations in the blood, reaching the highest level immediately before ovulation. Levels of circulating E2 during the follicular phase, pre-ovulatory phase, and luteal phase are 19–140 pg/ml, 110–410 pg/ml, and 19–160 pg/ml, respectively. During the menopause transition, E2 and E1 levels decrease by 85–90% and 65–75% respectively as compared to mean pre-menopausal levels, and in postmenopausal women they are below 35 pg/ml.
The above described “intracrinological” pathway actively contributes to the modification of intracellular levels of E2, modulating its local effects and playing a major role in physiological and pathological conditions in premenopausal and menopausal women, in men and in animal models (Konings et al., 2018). As a consequence, cellular E2 levels do not reflect the blood levels (Cornel et al., 2018); in the endometrium they can be up to five-times higher than in serum during the proliferative phase and 1.5-fold higher in the luteal period (Huhtinen et al., 2012, 2014).
Levels of estrogens (E2) in both the circulatory (plasma) and tissue compartments should both be considered and could offer a complementary information.
Among enzymes relevant in intracrinology, the sulfatase and sulfotransferase (SULT1E1), combined as the sulfatase pathway, represent a major route of estrogen supply and removal in endometrial cells. In physiological conditions the balance of the pathway is shifted towards the formation of free estrone, as indicated by the STS activity, that is few magnitudes higher than that of SULT1E1. Other enzymes relevant for the intracrine regulation and ultimately tissue level of E2 include aromatase CYP19A1 (converting testosterone to oestradiol), hydroxysteroid-dehydrogenase-17B (HSD17B, interconverting estrone and oestradiol)) (reviewed in see Wikoff et al 2015). In addition, other hormones can also contribute to the regulation of E2 at endometrial level. For example, progesterone diminishes estrogenic action in the endometrium by stimulating the local synthesis of 17-hydroxysteroid dehydrogenase and estrogen sulfotransferase, with the effect peaking in the luteal phase. The up regulation of these enzymes decreases intra-tissue estrogen levels and is one of the mechanisms of the uterine antiestrogenic effects of progesterone (Huntinhen et al., 2012).
General role in biology
Endogenous estrogens are largely responsible for the development and maintenance of the female reproductive system and secondary sexual characteristics. E2 is the principal intracellular human estrogen and is substantially more potent than its metabolites, estrone and estriol at the receptor level (HSD17B in PubChem). In the reproductive phase E2 together with progesterone controls the menstrual cycle and the reproductive functions; it induces endometrial cell proliferation in premenopausal women.
E2 effects are mediated by a complex estrogenic signalling, mainly via two nuclear estrogen receptors (ERα and β) and one membrane receptor (GPER); activating genomic and non-genomic actions upon ligand binding (Cornel et al., 2017)
Availability of E2 to its receptors is key to trigger the estrogenic signalling in estrogen-sensitive cells. It is related to the levels of circulating estrogens and it is locally fine-tuned by a set of intracellular enzymes (intracrinology).
Disruption of estrogen homeostasis resulting in prolonged increased E2 levels, associated with relative decreased progesterone (P4) would be among the leading risk factors for the development of pathological conditions such as endometrial cancer. An estrogen imbalance is associated with endometrial carcinomas in rats (Hilliard and Norris, 1979; Fox, 1984), spontaneous endometrial adenocarcinomas in the Donryu rat (Nagaoka et al., 1990), and in F344 rats (Tang et al., 1984). Epidemiological studies showed increased endometrial cancer risks among postmenopausal women who have increased blood levels of oestradiol (reviewed in Kaaks et al., 2002) as well as of steroid precursors of E2 (testosterone, androstenedione, DHEA, DHEA-S, estrone and estrone-S) compared with healthy controls (Cornel et al., 2017). This can be interpreted in the light of the “unopposed estrogen” hypothesis, which proposes that endometrial cancer may develop as a result of the mitogenic effects of estrogens, when these are insufficiently counterbalanced by progesterone. Since the majority of the endometrial cancer patients are postmenopausal women, local formation of E2 from circulating precursors either from circulating androgens via the aromatase pathway or from E1S via the sulfatase pathway becomes important.

How it is measured or detected:
This KE refers to increased E2 availability in the uterus, where availability is intended as the extent E2 becoming completely available to its intended biological destination ER.
Circulating E2 levels are relevant in determining E2 levels available to endometrial cells in the uterus. These are measurable by a variety of standardised routine methods in humans and animals. Circulating levels are intracellularly subject to a complex intracrine control mechanism, activating and deactivating E2 available to receptors. The translation of circulating E2 levels into E2 availability in uterus needs further exploration and it is not fully addressed in this Scientific Opinion.
It has been acknowledged that availability of E2 in uterus is strongly associated with estrogenic activity. Therefore, E2 availability in target tissue can be measured with standardised methods evaluating estrogenicity, that are listed below.
In vivo
- OECD TG 440 Uterotrophic bioassay in rodents
Others
Overall, no high resolution and/or standardised methods exist to quantify steroids within target tissues. However, in recent decades it has been recognized that steroid concentration within tissues is modulated independently from circulating levels and therefore investigations in this field are initiated (Cobice et al., 2013).
Uterine response to estrogens involves the activation of a large pattern of estrogen-sensitive genes:
- Expression of Calbindin-D9k (CaBP-9k) gene and protein. The 9 kilodalton vitamin D-dependent calcium binding protein (CaBP9k), calbindin-D9k, is expressed in the intestine and uterus of mammals (bgee.org; L’ Horset et al., 1990) Different studies demonstrated that in the mammals uterus, the expression of CaBP-9k is regulated by hormones such as E2 and P4. L’Horset et al., 1993; review by Choi et al., 2005).
- Complement 3 (C3). It has been demonstrated that C3 could be regarded as an estrogen sensitive marker in rat uterus (Diel et al., 2000; Sundstrom et al., 1989)
In addition to this, it has been reported that blood glutamate levels are inversely related to plasma estrogen and progesterone level in plasma (Zlotnik et al., 2011).
In the regulatory area standard methods are available for serum estrogen analysis include radioimmunoassay (RIA), enzyme-linked immunosorbent assay (ELISA), and multiplex immunoassay. Liquid chromatography/mass spectrometry (LC/MS)-based methods are also becoming more widely used (as cost and sample size requirements decrease), particularly for measurement of estrogens and estrogen metabolites. For E2, rodent-specific immunoassays are commercially available (Andersson, 2013). In the OECD TG 422 dedicated to repeated dose toxicity and reproduction, sex hormones data are not routine endpoints. In OECD TG 408, measurement of sexual hormones is optional and should be considered on a case-by-case basis. However, it is not recommended to include female reproductive hormonal measurements in first-tier toxicity studies of standard design. Indeed, due to the limited standard number of animals per group the average number of each animal in each stage of the cycle is generally too few to permit conclusions (Stanislaus, 2012). Specifically designed and statistically powered investigative studies (with appropriate animal numbers) are best suited to measure serum hormones in female rodents (Andersson, 2013).

Taxonomic applicability:
Taxonomic Applicability: mammals. Endocrine systems with respect to hormone structure, receptors, synthesis pathways, hormonal axes and degradation pathways are well conserved across vertebrate taxa especially in the case of estrogen, androgen and thyroid hormones and steroidogenesis (OECD TG 150)
Life Stage Applicability: This KE is applicable to adulthood - reproductive and post reproductive (menopausal, aging) phases.
Sex Applicability: males, females

References:
Andersson H, Rehm S, Stanislaus D and Wood CE, 2013. Scientific and Regulatory Policy Committee (SRPC) Paper:Assessment of Circulating Hormones in Nonclinical Toxicity Studies III. Female Reproductive Hormones. Toxicologic Pathology, 41:921-934. doi: 10.1177/0192623312466959
Choi J-Y, Lee K-M, Park SK, Noh D-Y, Ahn S-H, Chung H-W, Han W, Kim JS, Shin SG, Jang I-J, Yoo K-Y, Hirvonen A and Kang D, 2005. Genetic Polymorphisms of SULT1A1 and SULT1E1 and the Risk and Survival of Breast Cancer. Cancer Epidemiology, Biomarkers & Prevention, 14:1090-1095. doi: 10.1158/1055-9965.Epi-04-0688
Cobice DF, Mackay CL, Goodwin RJA, McBride A, Langridge-Smith PR, Webster SP, Walker BR and Andrew R, 2013. Mass Spectrometry Imaging for Dissecting Steroid Intracrinology within Target Tissues. Analytical Chemistry, 85:11576-11584. doi: 10.1021/ac402777k
Cornel KM, Krakstad C, Delvoux B, Xanthoulea S, Jori B, Bongers MY, Konings GF, Kooreman LF, Kruitwagen RF, Salvesen HB and Romano A, 2017. High mRNA levels of 17β-hydroxysteroid dehydrogenase type 1 correlate with poor prognosis in endometrial cancer. Mol Cell Endocrinol, 442:51-57. doi: 10.1016/j.mce.2016.11.030
Cornel KMC, Delvoux B, Saya T, Xanthoulea S, Konings GFJ, Kruitwagen RPFM, Bongers MY, Kooreman L and Romano A, 2018. The sulfatase pathway as estrogen supply in endometrial cancer. Steroids, 139:45-52. doi: https://doi.org/10.1016/j.steroids.2018.09.002
Cui J, Shen Y and Li R, 2013. Estrogen synthesis and signaling pathways during aging: from periphery to brain. Trends Mol Med, 19:197-209. doi: 10.1016/j.molmed.2012.12.007
Diel P, Schulz T, Smolnikar K, Strunck E, Vollmer G and Michna H, 2000. Ability of xeno- and phytoestrogens to modulate expression of estrogen-sensitive genes in rat uterus: estrogenicity profiles and uterotropic activity. The Journal of Steroid Biochemistry and Molecular Biology, 73:1-10. doi: https://doi.org/10.1016/S0960-0760(00)00051-0
Hilliard GD and Norris HJ, 1979. Pathologic effects of oral contraceptives. Recent Results Cancer Res, 66:49-71. doi: 10.1007/978-3-642-81267-5_2
Huhtinen K, Desai R, Ståhle M, Salminen A, Handelsman DJ, Perheentupa A and Poutanen M, 2012. Endometrial and endometriotic concentrations of estrone and estradiol are determined by local metabolism rather than circulating levels. J Clin Endocrinol Metab, 97:4228-4235. doi: 10.1210/jc.2012-1154
Kaaks R, Lukanova A and Kurzer MS, 2002. Obesity, endogenous hormones, and endometrial cancer risk: a synthetic review. Cancer Epidemiol Biomarkers Prev, 11:1531-1543
Konings G, Brentjens L, Delvoux B, Linnanen T, Cornel K, Koskimies P, Bongers M, Kruitwagen R, Xanthoulea S and Romano A, 2018. Intracrine Regulation of Estrogen and Other Sex Steroid Levels in Endometrium and Non-gynecological Tissues; Pathology, Physiology, and Drug Discovery. Frontiers in pharmacology, 9:940. doi: 10.3389/fphar.2018.00940 Available online: http://europepmc.org/abstract/MED/30283331
L'Horset F, Blin C, Brehier A, Thomasset M and Perret C, 1993. Estrogen-induced calbindin-D 9k gene expression in the rat uterus during the estrous cycle: late antagonistic effect of progesterone. Endocrinology, 132:489-495. doi: 10.1210/endo.132.2.8425470
Nagaoka T, Onodera H, Matsushima Y, Todate A, Shibutani M, Ogasawara H and Maekawa A, 1990. Spontaneous uterine adenocarcinomas in aged rats and their relation to endocrine imbalance. J Cancer Res Clin Oncol, 116:623-628. doi: 10.1007/bf01637084
OECD, 2007. Test No. 440: Uterotrophic Bioassay in Rodents.
OECD, 2016. Test No. 422: Combined Repeated Dose Toxicity Study with the Reproduction/Developmental Toxicity Screening Test.
OECD, 2018a. Revised Guidance Document 150 on Standardised Test Guidelines for Evaluating Chemicals for Endocrine Disruption.
OECD, 2018b. Test No. 408: Repeated Dose 90-Day Oral Toxicity Study in Rodents.
Secky L, Svoboda M, Klameth L, Bajna E, Hamilton G, Zeillinger R, Jäger W and Thalhammer T, 2013. The sulfatase pathway for estrogen formation: targets for the treatment and diagnosis of hormone-associated tumors. J Drug Deliv, 2013:957605. doi: 10.1155/2013/957605
Simpson ER, 2003. Sources of estrogen and their importance. The Journal of Steroid Biochemistry and Molecular Biology, 86:225-230. doi: https://doi.org/10.1016/S0960-0760(03)00360-1
Stanislaus D, Andersson H, Chapin R, Creasy D, Ferguson D, Gilbert M, Rosol TJ, Boyce RW and Wood CE, 2012. Society of toxicologic pathology position paper: review series: assessment of circulating hormones in nonclinical toxicity studies: general concepts and considerations. Toxicol Pathol, 40:943-950. doi: 10.1177/0192623312444622
Sundstrom SA, Komm BS, Ponce-de-Leon H, Yi Z, Teuscher C and Lyttle CR, 1989. Estrogen regulation of tissue-specific expression of complement C3. J Biol Chem, 264:16941-16947
Tang FY, Bonfiglio TA and Tang LK, 1984. Effect of estrogen and progesterone on the development of endometrial hyperplasia in the Fischer rat. Biol Reprod, 31:399-413. doi: 10.1095/biolreprod31.2.399
Wikoff DS, Rager JE, Haws LC and Borghoff SJ, 2016. A high dose mode of action for tetrabromobisphenol A-induced uterine adenocarcinomas in Wistar Han rats: A critical evaluation of key events in an adverse outcome pathway framework. Regul Toxicol Pharmacol, 77:143-159. doi: 10.1016/j.yrtph.2016.01.018
Zlotnik A, Gruenbaum BF, Mohar B, Kuts R, Gruenbaum SE, Ohayon S, Boyko M, Klin Y, Sheiner E, Shaked G, Shapira Y and Teichberg VI, 2011. The effects of estrogen and progesterone on blood glutamate levels: evidence from changes of blood glutamate levels during the menstrual cycle in women. Biol Reprod, 84:581-586. doi: 10.1095/biolreprod.110.088120